Automatic matches of the figure's words to Homo sapiens gene names (unchecked): MAPK10, MAPK13, MAPK12, MAPK9, MAPK8, MAPK1, MAPK3, MAPK11, MAPK14, BCL2, TP53

Caption: Schematic representation of the role of p38 mitogen-activated protein kinase (MAPK) in host cell death. Activation of p38 MAPK in response to environmental stress triggers host cell death either by apoptosis or by necrosis. p38 MAPK initiates caspase activation via the extrinsic and intrinsic pathway to execute apoptosis. In addition, p38 MAPK induces programmed necrosis by opening of the mitochondrial permeability transition pore (mPTP). Bcl-2 indicates B-cell lymphoma 2; ROS, reactive oxygen species.
Paper: The Expanding Role of p38 Mitogen-Activated Protein Kinase in Programmed Host Cell Death. Jessica Gräb, et al. Microbiol Insights. 2019;12:1178636119864594. PMC6657118, Figure 1
Pathway figure: The role of p38 mitogen-activated protein kinase (MAPK) in host cell death
